Transcription factor: SMARCA5 (SNF2 related chromatin remodeling ATPase 5)
Species: Homo sapiens
Database: CollecTRI
Content: signed transcription factor to target gene interactions collected from curated and text-mined resources

Activated targets (1):
- IL3 (interleukin 3): ExTRI, GEREDB; PMID 20471682

Repressed targets (1):
- IL2 (interleukin 2): ExTRI, GEREDB; PMID 20471682

Targets with no sign in the literature, counted as activated by default (14):
- ADH1B (alcohol dehydrogenase 1B (class I), beta polypeptide): ExTRI; PMID 16468993
- BMP4 (bone morphogenetic protein 4): ExTRI, NTNU curated; PMID 16169710
- CASR (calcium sensing receptor): ExTRI; PMID 21900490
- CCND1 (cyclin D1): ExTRI; PMID 22242598
- CDT1 (chromatin licensing and DNA replication factor 1): ExTRI; PMID 21937426
- CECR2 (CECR2 histone acetyl-lysine reader): ExTRI; PMID 22154806
- CHD1 (chromodomain helicase DNA binding protein 1): ExTRI; PMID 24465003
- CREBBP (CREB binding lysine acetyltransferase): ExTRI; PMID 17905638
- CRYAA (crystallin alpha A): ExTRI; PMID 16675956
- DNAH8 (dynein axonemal heavy chain 8): ExTRI; PMID 16917504
- INO80 (INO80 complex ATPase subunit): ExTRI; PMID 24465003
- OGA (O-GlcNAcase): ExTRI; PMID 17905638
- SMARCA1 (SNF2 related chromatin remodeling ATPase 1): ExTRI; PMID 24465003
- WNT5B (Wnt family member 5B): ExTRI; PMID 23667590
